Isopentenyl diphosphate biosynthesis via DXP pathway in Kineococcus radiotolerans (strain ATCC BAA-149 / DSM 14245 / SRS30216)

Class: Isoprenoid biosynthesis

Sub-pathway: isopentenyl diphosphate from 1-deoxy-D-xylulose 5-phosphate
Step 3 of 6: 4-diphosphocytidyl-2-C-methyl-D-erythritol kinase, gene ispE (Krad_1046), UniProt A6W6U5, EC 2.7.1.148
  4-CDP-2-C-methyl-D-erythritol + ATP = 4-CDP-2-C-methyl-D-erythritol 2-phosphate + ADP + H(+) [RHEA:18437]
  Function: Catalyzes the phosphorylation of the position 2 hydroxy group of 4-diphosphocytidyl-2C-methyl-D-erythritol.
  Evidence for the pathway: by sequence model
Step 4 of 6: 2-C-methyl-D-erythritol 2,4-cyclodiphosphate synthase, gene ispF (Krad_0900), UniProt A6W6E9, EC 4.6.1.12
  4-CDP-2-C-methyl-D-erythritol 2-phosphate = 2-C-methyl-D-erythritol 2,4-cyclic diphosphate + CMP [RHEA:23864]
  Cofactors: a divalent metal cation
  Evidence for the pathway: by sequence model
